# S-adenosyl-L-methionine:naringenin 4'-O-methyltransferase
KEGG reaction R12213

Equation
Naringenin + S-Adenosyl-L-methionine <=> Isosakuranetin + S-Adenosyl-L-homocysteine

Compounds
S-Adenosyl-L-methionine (C00019, C15H22N6O5S)
S-Adenosyl-L-homocysteine (C00021, C14H20N6O5S)
Naringenin (C00509, C15H12O5)
Isosakuranetin (C05334, C16H14O5)

Substrate-product pairs
Naringenin / Isosakuranetin (RC00392)

Pathways
Flavonoid biosynthesis (map00941)
Biosynthesis of secondary metabolites (map01110)

Enzymes
flavonoid 4'-O-methyltransferase (EC 2.1.1.231)

Orthologs
flavonoid 4'-O-methyltransferase (SOMT-2, K23053)
